YFL002W-A (SGD:S000002962)
GO-CAM causal activity model. Organism: Saccharomyces cerevisiae S288C.

Annotated activities:
- YFL002W-A has DNA-directed DNA polymerase activity [sequence similarity: PMID 9582191]
- YFL002W-A has RNA binding [sequence similarity: PMID 9582191]
- YFL002W-A has RNA nuclease activity [sequence similarity: PMID 9582191]
- YFL002W-A has RNA-directed DNA polymerase activity [sequence similarity: PMID 9582191]
- YFL002W-A acts in retrotransposition [sequence similarity: PMID 9582191]
- YFL002W-A has peptidase activity [sequence similarity: PMID 9582191]
- YFL002W-A has zinc ion binding [automatically integrated combinatorial: PMID 30358795]
Other statements:
- YFL002W-A (located in nucleus) [direct assay: PMID 9448009]
- YFL002W-A (located in retrotransposon nucleocapsid) [sequence similarity: PMID 9582191]